# methylation protein MtfA
KEGG ortholog K16448
Symbol: mtfA

[Pathways]
  Biosynthesis of vancomycin group antibiotics (map01055)

[Functional classification]
  KEGG Orthology (KO) > Brite Hierarchies > Protein families: metabolism > Polyketide biosynthesis proteins
  Polyketide biosynthesis proteins > Nonribosomal peptide tailoring proteins > Others

[References]
  Xu L et al. Complete genome sequence and comparative genomic analyses of the vancomycin-producing Amycolatopsis orientalis. BMC Genomics 15:363 (2014) PMID:24884615
